Text mining of the figure suggests these Homo sapiens genes: CRMP1, UTRN, DENR, DNM1L, DAPK2, BCL2, ATP8A2, ANGPT2, VPS51, AKT1, AKT2, AKT3, NOS3, ENO4, EPHB2, MAPK1, MAPK3, ARG2

Caption: The protective mechanisms of acacetin against endothelial injury in hypertension. Acacetin enhances endothelium-dependent vasodilation by preventing ROS-evoked mitochondrial dysfunction and endothelial cell apoptosis, while activating the Akt/eNOS pathway, thereby showing anti-hypertensive effects [adapted from Li et al. (2022)]. In addition, acacetin also has estrogen-like activity, activating estrogen receptor signaling to improve endothelial dysfunction and promote vasodilation, thus reducing hypertension in SHR with insulin resistance. DRP1, dynamin-related protein 1; OPA1, optic atrophy 1; Bcl-2, B-cell lymphoma-2; CypD, cyclophilin D; mPTP, mitochondrial permeability transition pore; ARG2, arginase 2
Paper: Acacetin as a natural cardiovascular therapeutic: mechanisms and preclinical evidence. Zihe Zhou, et al. Front Pharmacol. 2025;16(NA). PMC12006078, F7
Pathway figure: Protective mechanisms of acacetin against endothelial injury in hypertension
